TONSL
Organism: Homo sapiens
Identifier: Q96HA7
Protein name: Tonsoku-like protein

Regulation collected from pathway and interaction resources:
- Binding partners, no direction known: ASF1B [HINT, IntAct, SPIKE; PMID 17353931, 33961781, 17145710]

Intercellular roles and location: intracellular